EC 2.7.1.4: fructokinase (BRENDA) (part 2 of 3)
Reaction: ATP + D-fructose = ADP + D-fructose 6-phosphate

Protein in Zea mays: studied in [Doehlert 1989, Doehlert 1990, Pego 2000]; FRK2 (Q6XZ78), FRK1 (Q6XZ79) (FRK2 (Q6XZ78): isoform FRK2, recombinant protein with His6-tag; FRK1 (Q6XZ79): isoform FRK1, recombinant protein with His6-tag) [Zhang 2003]
Natural substrates and products in Zea mays: ATP + D-fructose -> ADP + D-fructose 6-phosphate [Doehlert 1989, Doehlert 1990]; ATP + D-fructose -> ADP + D-fructose 6-phosphate (fructose metabolism) [Pego 2000]
Substrates and products in Zea mays: CTP + D-fructose -> CDP + D-fructose 6-phosphate (18% of the activity with ATP) [Doehlert 1989]; GTP + D-fructose -> GDP + D-fructose 6-phosphate [Doehlert 1989]; UTP + D-fructose -> UDP + D-fructose 6-phosphate (14% of the activity with ATP) [Doehlert 1989]; CTP + D-fructose -> CDP + D-fructose 6-phosphate (7.4times higher activity than with ATP) [Doehlert 1990]; GTP + D-fructose -> GDP + D-fructose 6-phosphate (3fold higher activity than with ATP) [Doehlert 1990]; ATP + D-fructose -> ADP + D-fructose 6-phosphate [Pego 2000, Zhang 2003]; no substrate: glucose [Zhang 2003]; UTP + D-fructose -> UDP + D-fructose 6-phosphate [Zhang 2003]
Inhibitors (-) in Zea mays: ADP [Doehlert 1989]; D-fructose [Doehlert 1989]; D-fructose (above 0.5 mM; above 1 mM) [Zhang 2003]
Ki in Zea mays: 1.42 mM for D-fructose (FK 1, 30°C, pH 8.5) [Doehlert 1989]; 2.08 mM for D-fructose (FK 2, 30°C, pH 8.5) [Doehlert 1989]
KM in Zea mays: 0.13 mM for D-fructose (30°C, pH 8.5) [Doehlert 1989]; 0.7 mM for ATP (30°C, pH 8.5) [Doehlert 1989]; 0.024 mM for ATP (pH 8.5, 30°C) [Zhang 2003]; 0.109 mM for D-fructose (pH 8.5, 30°C) [Zhang 2003]; 0.159 mM for D-fructose (pH 8.5, 30°C) [Zhang 2003]; 0.187 mM for ATP (pH 8.5, 30°C) [Zhang 2003]; 0.222 mM for UTP (pH 8.5, 30°C) [Zhang 2003]; 0.491 mM for UTP (pH 8.5, 30°C) [Zhang 2003]
kcat in Zea mays: 494 s-1 for D-fructose (pH 8.5, 30°C) [Zhang 2003]; 8897 s-1 for D-fructose (pH 8.5, 30°C) [Zhang 2003]
Specific activity in Zea mays: 835 µmol/min/mg (pH 8.5, 30°C) [Zhang 2003]
Localisation in Zea mays: soluble [Zhang 2003]
Source tissue in Zea mays: kernel [Doehlert 1989, Doehlert 1990]
Subunits in Zea mays: x * 35500, SDS-PAGE [Zhang 2003]; x * 34700, SDS-PAGE [Zhang 2003]
Molecular weight in Zea mays: 59000 Da (gel filtration) [Doehlert 1989]; 34700 Da (x * 34700, SDS-PAGE) [Zhang 2003]; 35500 Da (x * 35500, SDS-PAGE) [Zhang 2003]
pH optimum in Zea mays: 7.5-9.5 (broad with maximum at pH 8.5) [Doehlert 1989]
Temperature optimum in Zea mays: 30 °C (assay at) [Doehlert 1990]
pI in Zea mays: 4.87 (calculated) [Zhang 2003]; 5.34 (calculated) [Zhang 2003]
Stability in Zea mays: DTT, 10 mM, necessary to stabilize activity [Doehlert 1990]
Purification in Zea mays: isoenzyme FK-I, FK-II [Doehlert 1989]; purification of UTP-dependent enzyme: CTP, GTP and UTP are more effective as phosphate donors than ATP, organism also has a nonspecific fructokinase and a third fairly specific activity for ATP [Doehlert 1990]
Names used in Zea mays: FRK (terminology of subtypes) [Pego 2000]

Protein in Zymomonas mobilis: studied in [Doelle 1982, King 1996]; expression in Escherichia coli [Zembrzuski 1992]
Natural substrates and products in Zymomonas mobilis: ATP + D-fructose -> ADP + D-fructose 6-phosphate [Doelle 1982, Zembrzuski 1992, King 1996]
Substrates and products in Zymomonas mobilis: ATP + D-fructose -> ADP + D-fructose 6-phosphate (specific for fructose) [Doelle 1982]; ATP + D-fructose -> ADP + D-fructose 6-phosphate (specific for fructose and ATP) [Doelle 1982]; CTP + D-fructose -> CDP + D-fructose 6-phosphate (no activity) [Doelle 1982]; ITP + D-fructose -> IDP + D-fructose 6-phosphate [Doelle 1982]; no activity with GTP [Doelle 1982]; no substrate: D-mannose [Doelle 1982]; no substrate: D-glucose [Doelle 1982]; UTP + D-fructose -> UDP + D-fructose 6-phosphate [Doelle 1982]; CTP + D-fructose -> CDP + D-fructose 6-phosphate (very low activity) [Zembrzuski 1992]; ATP + D-fructose -> ADP + D-fructose 6-phosphate [King 1996]
Cofactors in Zymomonas mobilis: AMP (inhibitory at low and stimulatory at high ATP concentration) [Doelle 1982]
Inhibitors (-) in Zymomonas mobilis: ADP [Doelle 1982]; AMP (inhibitory at low and stimulatory at high ATP concentration) [Doelle 1982]; ATP [Doelle 1982]; D-fructose (weak) [Doelle 1982]; D-glucose [Doelle 1982]; D-glucose 6-phosphate [Doelle 1982]
KM in Zymomonas mobilis: 0.07 mM for D-fructose (with ATP as cosubstrate, pH 7.4, 30°C) [Doelle 1982]; 0.16 mM for ATP [Doelle 1982]; 0.16 mM for ATP (pH 7.4, 30°C) [Doelle 1982]; 0.25 mM for ITP [Doelle 1982]; 0.25 mM for ITP (pH 7.4, 30°C) [Doelle 1982]; 0.26 mM for UTP [Doelle 1982]; 0.26 mM for UTP (pH 7.4, 30°C) [Doelle 1982]; 0.54 mM for D-fructose (with UTP as cosubstrate, pH 7.4, 30°C) [Doelle 1982]; 1.25 mM for D-fructose (with ITP as cosubstrate, pH 7.4, 30°C) [Doelle 1982]
Variants in Zymomonas mobilis: S69A more thermostable than wild-type [King 1996]
Molecular weight in Zymomonas mobilis: nucleotide sequence [Zembrzuski 1992]
pH optimum in Zymomonas mobilis: 7.4 [Doelle 1982]
Crystal structure in Zymomonas mobilis: hanging drop vapor diffusion method [King 1996]
Cloning in Zymomonas mobilis: expression of Zymomonas mobilis gene in Escherichia coli [Zembrzuski 1992]
Purification in Zymomonas mobilis: 2-step purification leads to highly purified enzyme [King 1996]
Specific activity (µmol/min/mg) in Zymomonas mobilis: 240 S69A mutant [King 1996]; 250 wild-type [King 1996]

Protein in Streptomyces violaceoruber: studied in [Sabater 1975, Martin 1981, Sabater 1972]
Natural substrates and products in Streptomyces violaceoruber: ATP + D-fructose -> ADP + D-fructose 6-phosphate [Sabater 1975]; ATP + D-fructose -> ADP + D-fructose 6-phosphate (inducible enzyme) [Martin 1981, Sabater 1972]
Substrates and products in Streptomyces violaceoruber: ATP + D-fructose -> ADP + D-fructose 6-phosphate [Martin 1981]; ATP + D-fructose -> ADP + D-fructose 6-phosphate (specific for fructose) [Sabater 1972]; CTP + D-fructose -> CDP + D-fructose 6-phosphate (30% of the activity with ATP) [Sabater 1972]; dATP + D-fructose -> dADP + D-fructose 6-phosphate (80% of the activity with ATP) [Sabater 1972]; GTP + D-fructose -> GDP + D-fructose 6-phosphate (50% of the activity with ATP) [Sabater 1972]; ITP + D-fructose -> IDP + D-fructose 6-phosphate (60% of the activity with ATP) [Sabater 1972]; UTP + D-fructose -> UDP + D-fructose 6-phosphate (20% of the activity with ATP) [Sabater 1972]
Metals and ions in Streptomyces violaceoruber: Co2+ (can partially replace Mg2+ in activation) [Sabater 1975, Sabater 1972]; Mg2+ (required) [Sabater 1975]; no activation by Ca2+ [Sabater 1975]; no activation by Cd2+ [Sabater 1975, Sabater 1972]; Mg2+ (activation by free Mg2+) [Sabater 1972]; no activation by Mn2+ [Sabater 1972]; no activation by Cu2+ [Sabater 1972]
Inhibitors (-) in Streptomyces violaceoruber: Mg2+ (inhibition above 1.5 mM MgCl2 at 1 mM ATP) [Sabater 1975]; D-fructose [Sabater 1972]; MgADP- (competitive) [Sabater 1972]; MgATP2- [Sabater 1972]
Ki in Streptomyces violaceoruber: 0.2 mM for MgATP2- [Sabater 1972]
KM in Streptomyces violaceoruber: 0.2 mM for ATP (ATP in form of MgATP2-) [Sabater 1972]; 0.5 mM for D-fructose [Sabater 1972]
Specific activity in Streptomyces violaceoruber: 40 µmol/min/mg [Sabater 1975, Sabater 1972]
Source tissue in Streptomyces violaceoruber: mycelium [Sabater 1972]
Molecular weight in Streptomyces violaceoruber: 20000 Da (glycerol gradient equilibrium sedimentation in presence of 10 mM fructose or 10 mM MgCl2) [Sabater 1975]; 80000 Da (glycerol gradient equilibrium sedimentation in presence of 10 mM MgATP2-) [Sabater 1975]; 20000-80000 Da (glycerol gradient equilibrium sedimentation in the presence of MgATP2-) [Martin 1981]
pH optimum in Streptomyces violaceoruber: 8.8-10 (lengthy plateau in the alkaline zone) [Sabater 1972]
pH stability in Streptomyces violaceoruber: 6 (1 h, 50% loss of activity) [Sabater 1972]
Stability in Streptomyces violaceoruber: increased heat lability in presence of fructose [Sabater 1975]
Storage in Streptomyces violaceoruber: -20°C, in presence of Mg2+ and dithiothreitol, 25% loss of activity after 6 months [Sabater 1972]; 2°C, pH 7, in presence of Mg2+ and dithioerythritol, 25% loss of activity after 2 weeks [Sabater 1972]
Purification in Streptomyces violaceoruber: partial [Sabater 1975]; 400fold [Sabater 1972]

Protein in Lactococcus lactis: fructokinase I: induced specifically by growth on sucrose [Thompson 1991]
Natural substrates and products in Lactococcus lactis: ATP + D-fructose -> ADP + D-fructose 6-phosphate [Thompson 1991]
Substrates and products in Lactococcus lactis: ATP + D-mannose -> ADP + D-mannose 6-phosphate [Thompson 1991]; dATP + D-fructose -> dADP + D-fructose 6-phosphate [Thompson 1991]; GTP + D-fructose -> GDP + D-fructose 6-phosphate [Thompson 1991]; ITP + D-fructose -> IDP + D-fructose 6-phosphate [Thompson 1991]; very low activity as phosphate donors: dGTP, TTP, XTP [Thompson 1991]; UTP + D-fructose -> UDP + D-fructose 6-phosphate [Thompson 1991]
Metals and ions in Lactococcus lactis: Cd2+ (can partially replace Mg2+ in activation) [Thompson 1991]; Co2+ (can partially replace Mg2+ in activation) [Thompson 1991]; Fe2+ (can partially replace Mg2+ in activation) [Thompson 1991]; Mg2+ (Km: 0.53 mM) [Thompson 1991]; Mg2+ (obligate requirement for divalent metal ion, maximal activity with 10 mM Mg2+, other cations can partially replace Mg2+: Co2+, Fe2+, Mn2+, Ni2+, Zn2+, Cd2+) [Thompson 1991]; Mn2+ [Thompson 1991]; no activation by Ca2+ [Thompson 1991]; no activation by Cu2+ [Thompson 1991]; no activation by Ba2+ [Thompson 1991]; no activation by Sr2+ [Thompson 1991]; Ni2+ (can partially replace Mg2+ in activation) [Thompson 1991]; Zn2+ (can partially replace Mg2+ in activation) [Thompson 1991]
Inhibitors (-) in Lactococcus lactis: EDTA [Thompson 1991]
KM in Lactococcus lactis: 0.31 mM for D-fructose (pH 7.5, 22°C) [Thompson 1991]; 0.59 mM for ATP [Thompson 1991]
Specific activity in Lactococcus lactis: 112 µmol/min/mg [Thompson 1991]
Subunits in Lactococcus lactis: dimer (2 * 32000, SDS-PAGE after complete reduction with 2-mercaptoethanol) [Thompson 1991]
Molecular weight in Lactococcus lactis: 32000 Da (2 * 32000, SDS-PAGE after complete reduction with 2-mercaptoethanol) [Thompson 1991]; 44000 Da (gel filtration) [Thompson 1991]; 60000 Da (nondenaturing equilibrium ultracentrifugation) [Thompson 1991]
pH optimum in Lactococcus lactis: 7-8 [Thompson 1991]
pI in Lactococcus lactis: 5.6-5.9 (polypeptide 1, pre-cast Ampholine PAGplates at 10°C) [Thompson 1991]
Stability in Lactococcus lactis: no significant loss of activity after lyophilization and reconstitution of the enzyme [Thompson 1991]; stable after repeated freezing, at -20°C, and thawing [Thompson 1991]

Protein in Saccharum sp.: var N19, isoforms FRK1 and FRK2 [Hoepfner 2003, Hoepfner 2004]
Substrates and products in Saccharum sp.: ATP + D-fructose -> ADP + D-fructose 6-phosphate (highly specific for D-fructose, both isoforms) [Hoepfner 2003]; ATP + D-glucose -> ADP + D-glucose 6-phosphate (isoform FRK1, 1.6% of activity with D-fructose, isoform FRK2, 7.8% of activity with D-fructose) [Hoepfner 2003]; ATP + D-mannose -> ADP + D-mannose 6-phosphate (isoform FRK1, 2.2% of activity with D-fructose, isoform FRK2, 2.4% of activity with D-fructose) [Hoepfner 2003]; ATP + D-fructose -> ADP + D-fructose 6-phosphate [Hoepfner 2004]; CTP + D-fructose -> CDP + D-fructose 6-phosphate (isoform FRK1, 35% of activity with ATP, isoform FRK2, 83% of activity with ATP) [Hoepfner 2004]; GTP + D-fructose -> GDP + D-fructose 6-phosphate (isoform FRK1, 23% of activity with ATP, isoform FRK2, 135% of activity with ATP) [Hoepfner 2004]; UTP + D-fructose -> UDP + D-fructose 6-phosphate (isoform FRK1, 39% of activity with ATP, isoform FRK2, 84% of activity with ATP) [Hoepfner 2004]
Inhibitors (-) in Saccharum sp.: D-fructose (isoform FRK2, inhibitory above 0.1 mM, 50% inhibition at 0.23 mM) [Hoepfner 2003]; D-fructose (isoform FRK2, above 0.1 mM, with substrate ATP) [Hoepfner 2004]
Ki in Saccharum sp.: 0.16 mM for D-fructose (isoform FRK2, pH 8.0) [Hoepfner 2003]; 0.0161 mM for D-fructose (isoform FRK2, pH 8.0, 25°C) [Hoepfner 2004]
KM in Saccharum sp.: 0.018 mM for D-fructose (isoform FRK2, pH 8.0) [Hoepfner 2003]; 0.028 mM for D-fructose (isoform FRK1, pH 8.0) [Hoepfner 2003]; 0.028 mM for D-fructose (isoform FRK1, pH 8.0, 25°C) [Hoepfner 2004]; 0.074 mM for D-fructose (isoform FRK2, pH 8.0, 25°C) [Hoepfner 2004]; 0.14 mM for ATP (isoform FRK1, pH 8.0, 25°C) [Hoepfner 2004]; 0.18 mM for ATP (isoform FRK2, pH 8.0, 25°C) [Hoepfner 2004]
Specific activity in Saccharum sp.: 18.83 µmol/min/mg (isoform FRK1, pH 8.0, 25°C) [Hoepfner 2004]; 44.05 µmol/min/mg (isoform FRK1, pH 8.0, 25°C) [Hoepfner 2004]
Source tissue in Saccharum sp.: internode [Hoepfner 2003, Hoepfner 2004]
Subunits in Saccharum sp.: x * 33000, SDS-PAGE, isoforms FRK1 and FRK2 [Hoepfner 2003]; dimer (2 * 33000, SDS-PAGE, both isoform FRK1 and FRK2) [Hoepfner 2004]
Molecular weight in Saccharum sp.: 33000 Da (x * 33000, SDS-PAGE, isoforms FRK1 and FRK2) [Hoepfner 2003]; 33000 Da (2 * 33000, SDS-PAGE, both isoform FRK1 and FRK2) [Hoepfner 2004]; 69000 Da (gel filtration, both isoform FRK1 and FRK2) [Hoepfner 2004]
pH optimum in Saccharum sp.: 8 (isoforms FRK1 and FRK2) [Hoepfner 2004]
pH range in Saccharum sp.: 6 (30% loss of activity, both isoform FRK1 and FRK2) [Hoepfner 2004]; 7.5-9 (both isoform FRK1 and FRK2) [Hoepfner 2004]; 10 (40% loss of activity, both isoform FRK1 and FRK2) [Hoepfner 2004]
Purification in Saccharum sp.: isoforms FRK1 and FRK2 [Hoepfner 2004]

Protein in Thermococcus litoralis: expression in Escherichia coli with C-terminal His-tag [Qu 2004]
Substrates and products in Thermococcus litoralis: ATP + D-fructose -> ADP + D-fructose 6-phosphate (highly specific for D-fructose, minor products are D-fructose 2-phosphate and D-fructose-3 phosphate) [Qu 2004]; CTP + D-fructose -> CDP + D-fructose 6-phosphate (16% of activity with ATP) [Qu 2004]; GTP + D-fructose -> GDP + D-fructose 6-phosphate (62% of activity with ATP) [Qu 2004]; ITP + D-fructose -> IDP + D-fructose 6-phosphate (73% of activity with ATP) [Qu 2004]; no substrate: ADP, GDP, phosphoenolpyruvate, diphosphate [Qu 2004]; UTP + D-fructose -> UDP + D-fructose 6-phosphate (16% of activity with ATP) [Qu 2004]
Metals and ions in Thermococcus litoralis: Co2+ (43.7% of activity with Mg2+) [Qu 2004]; Mg2+ [Qu 2004]; Mn2+ (65.2% of activity with Mg2+) [Qu 2004]; not active: Ca2+, Zn2+ [Qu 2004]; Ni2+ (8.7% of activity with Mg2+) [Qu 2004]; Sr2+ (1% of activity with Mg2+) [Qu 2004]
KM in Thermococcus litoralis: 0.81 mM for ATP (pH 7.5, 80°C) [Qu 2004]; 2.3 mM for D-fructose (pH 7.5, 80°C) [Qu 2004]
Specific activity in Thermococcus litoralis: 730 µmol/min/mg (substrate D-fructose, pH 7.5, 80°C) [Qu 2004]; 920 µmol/min/mg (substrate ATP, pH 7.5, 80°C) [Qu 2004]
Subunits in Thermococcus litoralis: dimer (2 * 35000, SDS-PAGE, 2 * 36221, calculated for His-tagged protein) [Qu 2004]
Molecular weight in Thermococcus litoralis: 35000 Da (2 * 35000, SDS-PAGE, 2 * 36221, calculated for His-tagged protein) [Qu 2004]; 36221 Da (2 * 35000, SDS-PAGE, 2 * 36221, calculated for His-tagged protein) [Qu 2004]; 58000 Da (gel filtration) [Qu 2004]
pH optimum in Thermococcus litoralis: 7.5-8 [Qu 2004]
pH range in Thermococcus litoralis: 6-9 [Qu 2004]
Temperature optimum in Thermococcus litoralis: 30 °C (about 1% of activity at 80°C) [Qu 2004]; 80 °C [Qu 2004]; 100 °C (11.7% of activity at 80°C) [Qu 2004]
Thermal stability in Thermococcus litoralis: 80 °C (4 h, stable) [Qu 2004]
Storage in Thermococcus litoralis: -80°C, PBS buffer, stable for at least 3 months [Qu 2004]

Protein in Glycine max: studied in [Copeland 1985]
Natural substrates and products in Glycine max: ATP + D-fructose -> ADP + D-fructose 6-phosphate [Copeland 1985]
Substrates and products in Glycine max: ATP + D-fructose -> ADP + D-fructose 6-phosphate (specific for fructose) [Copeland 1985]
Metals and ions in Glycine max: Cs+ (slight stimulation) [Copeland 1985]; K+ (monovalent cation required for maximal activity, K+ most effective) [Copeland 1985]; Li+ (slight stimulation) [Copeland 1985]; Mg2+ (at 1 mM ATP maximal activity with 1.5 mM MgCl2, higher concentrations inhibit) [Copeland 1985]; Mg2+ (Km: 0.095 mM for MgATP2-) [Copeland 1985]; Mn2+ (can partially replace Mg2+ in activation) [Copeland 1985]; Mn2+ (inhibition above 0.5 mM at 1 mM ATP) [Copeland 1985]; Na+ (slight stimulation) [Copeland 1985]; NH4+ (can partially replace K+ in activation) [Copeland 1985]; Rb+ (can partially replace K+ in activation) [Copeland 1985]
Inhibitors (-) in Glycine max: D-fructose (above 0.4 mM at pH 8.2, no substrate inhibition at pH 6.6; substrate inhibition) [Copeland 1985]; MgADP- [Copeland 1985]; Mn2+ (can partially replace Mg2+ in activation, inhibition above 0.5 mM at 1 mM ATP) [Copeland 1985]
KM in Glycine max: 0.055 mM for D-fructose (30°C, pH 6.6) [Copeland 1985]; 0.077 mM for D-fructose (30°C, pH 8.2) [Copeland 1985]
Specific activity in Glycine max: 11.2 µmol/min/mg [Copeland 1985]
Localisation in Glycine max: cytoplasm [Copeland 1985]
Source tissue in Glycine max: nodule [Copeland 1985]
Molecular weight in Glycine max: 84000 Da (gel filtration) [Copeland 1985]
pH optimum in Glycine max: 8.2 [Copeland 1985]
pH range in Glycine max: 7.4-9.3 (more than 90% of activity maximum at pH 7.4 and pH 9.3) [Copeland 1985]
Temperature optimum in Glycine max: 30 °C (assay at) [Copeland 1985]

Protein in Bifidobacterium longum: induction by D-fructose, repression by D-glucose, expressed in Escherichia coli [Caescu 2004]
Substrates and products in Bifidobacterium longum: ATP + D-fructose -> ADP + D-fructose 6-phosphate (highly specific for D-fructose) [Caescu 2004]; CTP + D-fructose -> CDP + D-fructose 6-phosphate (6% of activity with ATP) [Caescu 2004]; GTP + D-fructose -> GDP + D-fructose 6-phosphate (23% of activity with ATP) [Caescu 2004]; ITP + D-fructose -> IDP + D-fructose 6-phosphate (78% of activity with ATP) [Caescu 2004]; TTP + D-fructose -> TDP + D-fructose 6-phosphate (0.18% of activity with ATP) [Caescu 2004]
Inhibitors (-) in Bifidobacterium longum: ATP (inhibitory above 12 mM) [Caescu 2004]
KM in Bifidobacterium longum: 0.739 mM for D-fructose (pH 6.5, 50°C) [Caescu 2004]; 0.756 mM for ATP [Caescu 2004]
Specific activity in Bifidobacterium longum: 0.84 µmol/min/mg (substrate D-fructose, pH 6.5, 50°C) [Caescu 2004]; 1.8 µmol/min/mg (substrate ATP, pH 6.5, 50°C) [Caescu 2004]
Subunits in Bifidobacterium longum: x * 32500, calculated, x * 35000, SDS-PAGE [Caescu 2004]
Molecular weight in Bifidobacterium longum: 32500 Da (x * 32500, calculated, x * 35000, SDS-PAGE) [Caescu 2004]; 35000 Da (x * 32500, calculated, x * 35000, SDS-PAGE) [Caescu 2004]
pH optimum in Bifidobacterium longum: 6 [Caescu 2004]
pH range in Bifidobacterium longum: 5-8 (marked decrease in activity below and above) [Caescu 2004]
Temperature optimum in Bifidobacterium longum: 50 °C [Caescu 2004]
Thermal stability in Bifidobacterium longum: 6-40 °C (gradual decrease of activtiy in this range) [Caescu 2004]; 37-39 °C (15 min, 70% residual activity) [Caescu 2004]; 60 °C (15 min, complete loss of activity) [Caescu 2004]
Purification in Bifidobacterium longum: recombinant protein [Caescu 2004]

Protein in Catharanthus roseus: studied in [Yamashita 1988]
Natural substrates and products in Catharanthus roseus: ATP + D-fructose -> ADP + D-fructose 6-phosphate [Yamashita 1988]
Substrates and products in Catharanthus roseus: ATP + D-fructose -> ADP + D-fructose 6-phosphate (specific for fructose) [Yamashita 1988]; CTP + D-fructose -> CDP + D-fructose 6-phosphate (higher activity than with ATP) [Yamashita 1988]; no substrate: D-glucose [Yamashita 1988]; UTP + D-fructose -> UDP + D-fructose 6-phosphate (higher activity than with ATP) [Yamashita 1988]
Metals and ions in Catharanthus roseus: Ca2+ (can partially replace Mg2+ or Mn2+ in activation) [Yamashita 1988]; Mg2+ (Mg2+ or Mn2+ required) [Yamashita 1988]; Mn2+ (Mn2+ or Mg2+ required) [Yamashita 1988]
Inhibitors (-) in Catharanthus roseus: ADP [Yamashita 1988]; AMP [Yamashita 1988]; UDP [Yamashita 1988]; UMP [Yamashita 1988]
KM in Catharanthus roseus: 0.05 mM for ATP (with D-fructose as cosubstrate, pH 7.4, 30°C) [Yamashita 1988]; 0.13 mM for D-fructose (with UTP as cosubstrate, pH 7.4, 30°C) [Yamashita 1988]; 0.15 mM for UTP (with D-fructose as cosubstrate, pH 7.4, 30°C) [Yamashita 1988]
Source tissue in Catharanthus roseus: cell culture [Yamashita 1988]
pH optimum in Catharanthus roseus: 7.2 [Yamashita 1988]
pH range in Catharanthus roseus: 6-8.5 (pH 6: about 55% of activity maximum, pH 8.5: about 35% of activity maximum) [Yamashita 1988]
Purification in Catharanthus roseus: partial [Yamashita 1988]

Protein in Hordeum vulgare: L. cv. Brant, barley [Baysdorfer 1989]; studied in [Pego 2000]
Natural substrates and products in Hordeum vulgare: ATP + D-fructose -> ADP + D-fructose 6-phosphate [Baysdorfer 1989]; ATP + D-fructose -> ADP + D-fructose 6-phosphate (fructose metabolism) [Pego 2000]
Substrates and products in Hordeum vulgare: UTP + D-fructose -> UDP + D-fructose 6-phosphate [Baysdorfer 1989]; ATP + D-fructose -> ADP + D-fructose 6-phosphate [Pego 2000]
Metals and ions in Hordeum vulgare: K+ (stimulates) [Baysdorfer 1989]
Inhibitors (-) in Hordeum vulgare: D-fructose (severe inhibition with fructokinase-Ia and-Ib, slight with fructokinase II; substrate inhibition) [Baysdorfer 1989]
KM in Hordeum vulgare: 0.006 mM for D-fructose (fructokinase Ib, pH 7.6, 25°C) [Baysdorfer 1989]; 0.012 mM for D-fructose (fructokinase II, pH 7.6, 25°C) [Baysdorfer 1989]; 0.12 mM for D-fructose (fructokinase Ia, pH 7.6, 25°C) [Baysdorfer 1989]
Specific activity in Hordeum vulgare: 51.8 µmol/min/mg (fructokinase Ia and Ib) [Baysdorfer 1989]; 60.3 µmol/min/mg (fructokinase II) [Baysdorfer 1989]
Localisation in Hordeum vulgare: soluble [Baysdorfer 1989]
Molecular weight in Hordeum vulgare: 37000 Da (fructokinase-Ia, and fructokinase-1b, gel filtration) [Baysdorfer 1989]; 73000 Da (fructokinase II, gel filtration) [Baysdorfer 1989]
pH optimum in Hordeum vulgare: 8 [Baysdorfer 1989]
Temperature optimum in Hordeum vulgare: 25 °C (assay at) [Baysdorfer 1989]
Purification in Hordeum vulgare: partial, 3 forms: fructokinase-Ia,-Ib,-II [Baysdorfer 1989]
Names used in Hordeum vulgare: FRK (terminology of subtypes) [Pego 2000]

Protein in Oryza sativa: FRK2 (Q0J8G4), FRK1 (Q0JGZ6) (FRK2 (Q0J8G4): isoform OsFKII, expression in Escherichia coli; FRK1 (Q0JGZ6): isoform OsFKI, expression in Escherichia coli) [Jiang 2003]; FRK2 (A2YQL4) [Guglielminetti 2006]; studied in [Guglielminetti 2014]
Substrates and products in Oryza sativa: ATP + D-fructose -> ADP + D-fructose 6-phosphate [Jiang 2003, Guglielminetti 2006]; ATP + D-glucose -> ADP + D-glucose 6-phosphate [Guglielminetti 2006]
Cofactors in Oryza sativa: ATP [Guglielminetti 2006]
Inhibitors (-) in Oryza sativa: ATP (50 mM, almost complete inhibition; 50 mM, almost complete inhibition) [Jiang 2003]; D-fructose (50 mM, almost complete inhibition) [Jiang 2003]
KM in Oryza sativa: 0.34 mM for D-fructose (pH 7.5, 37°C) [Jiang 2003]; 3.3 mM for D-fructose (pH 7.5, 37°C) [Jiang 2003]
Expression in Oryza sativa: up-regulated (application of 50 mM ethanol under aerobic conditions induces the production of FK2, a fructokinase isoform having a central role in the response of rice to anoxia) [Guglielminetti 2014]
Source tissue in Oryza sativa: seed (immature) [Jiang 2003]; caryopsis [Guglielminetti 2006]; seedling [Guglielminetti 2006, Guglielminetti 2014]; coleoptile (enzyme is induced by application of ethanol) [Guglielminetti 2014]; plant embryo (enzyme is induced by application of ethanol) [Guglielminetti 2014]
Purification in Oryza sativa: Sephadex G25 column chromatography [Guglielminetti 2006]
Names used in Oryza sativa: FK1 (isoenzyme preferentially expressed under aerobic conditions) [Guglielminetti 2006]; FK2 (isoenzyme preferentially expressed under anaerobic conditions) [Guglielminetti 2006]; FK2 [Guglielminetti 2014]

Protein in Entamoeba histolytica: EHI_054510 (C4M2I2) [Matt 2015]
Substrates and products in Entamoeba histolytica: ATP + D-fructose -> ADP + D-fructose 6-phosphate [Matt 2015]; ATP + D-mannose -> ADP + D-mannose 6-phosphate [Matt 2015]; no substrates: glucose, galactose [Matt 2015]
Metals and ions in Entamoeba histolytica: Mg2+ (required, optimum concentration 10 mM) [Matt 2015]; Mn2+ (83% of the activity with Mg2+) [Matt 2015]; no activity with Ca2+ [Matt 2015]
Inhibitors (-) in Entamoeba histolytica: D-fructose (substrate inhibition, inhibitory above 1 mM) [Matt 2015]
KM in Entamoeba histolytica: 0.156 mM for D-fructose (pH 7, 37°C) [Matt 2015]
kcat in Entamoeba histolytica: 14.3 s-1 for D-fructose (pH 7, 37°C) [Matt 2015]
Specific activity in Entamoeba histolytica: 26.3 µmol/min/mg (pH 7, 37°C) [Matt 2015]
Expression in Entamoeba histolytica: up-regulated (fructokinase messenger RNA is modestly but significantly upregulated in amoebae switched to fructose medium as well as in fructose-adapted Entamoeba histolytica) [Matt 2015]
Subunits in Entamoeba histolytica: x * 35000, SDS-PAGE, x * 33600, calculated [Matt 2015]
Molecular weight in Entamoeba histolytica: 33600 Da [Matt 2015]; 35000 Da [Matt 2015]
pH optimum in Entamoeba histolytica: 7 [Matt 2015]
Temperature optimum in Entamoeba histolytica: 37 °C [Matt 2015]
Storage in Entamoeba histolytica: -20°C in 50% (v/v) glycerol, stable for at least 6 months [Matt 2015]
Cloning in Entamoeba histolytica: expression in Escherichia coli [Matt 2015]
Names used in Entamoeba histolytica: CL6EHI_054510 [Matt 2015]

Protein in Pseudomonas sp.: KN-21 [Murao 1995]
Natural substrates and products in Pseudomonas sp.: ATP + D-fructose -> ADP + D-fructose 6-phosphate [Murao 1995]
Substrates and products in Pseudomonas sp.: CTP + D-fructose -> CDP + D-fructose 6-phosphate (40% of the activity with ATP) [Murao 1995]; dATP + D-fructose -> dADP + D-fructose 6-phosphate (90% of the activity with ATP) [Murao 1995]; GTP + D-fructose -> GDP + D-fructose 6-phosphate (30% of the activity with ATP) [Murao 1995]; ITP + D-fructose -> IDP + D-fructose 6-phosphate (25% of the activity with ATP) [Murao 1995]; UTP + D-fructose -> UDP + D-fructose 6-phosphate (80% of the activity with ATP) [Murao 1995]
Metals and ions in Pseudomonas sp.: Mg2+ [Murao 1995]; Mn2+ (can partially replace Mg2+ in activation) [Murao 1995]
KM in Pseudomonas sp.: 0.7 mM for ATP (pH 7.6, 45°C) [Murao 1995]; 0.7 mM for fructose (pH 7.6, 45°C) [Murao 1995]
Subunits in Pseudomonas sp.: dimer (2 * 37000, SDS-PAGE) [Murao 1995]
Molecular weight in Pseudomonas sp.: 37000 Da (2 * 37000, SDS-PAGE) [Murao 1995]; 75000 Da (gel filtration) [Murao 1995]
pH optimum in Pseudomonas sp.: 7.6 [Murao 1995]
Temperature optimum in Pseudomonas sp.: 45 °C [Murao 1995]
pH stability in Pseudomonas sp.: 6.5-8.5 (stable) [Murao 1995]
Storage in Pseudomonas sp.: 5°C, stable for 6 weeks at pH 8 [Murao 1995]

Protein in Methylotuvimicrobium alcaliphilum: frk (G4T023) [But 2012]
Substrates and products in Methylotuvimicrobium alcaliphilum: ATP + D-fructose -> ADP + D-fructose 6-phosphate [But 2012]
Metals and ions in Methylotuvimicrobium alcaliphilum: Mn2+ (required for optimal activity) [But 2012]
Inhibitors (-) in Methylotuvimicrobium alcaliphilum: ADP [But 2012]
Ki in Methylotuvimicrobium alcaliphilum: 2.5 mM for ADP (pH 9, 30°C) [But 2012]
KM in Methylotuvimicrobium alcaliphilum: 0.26 mM for D-fructose (pH 9, 30°C) [But 2012]; 1.3 mM for ATP (pH 9, 30°C) [But 2012]
pH optimum in Methylotuvimicrobium alcaliphilum: 9 [But 2012]
pH range in Methylotuvimicrobium alcaliphilum: 6.5-9 [But 2012]
Temperature optimum in Methylotuvimicrobium alcaliphilum: 60 °C [But 2012]
Thermal stability in Methylotuvimicrobium alcaliphilum: 40 °C (after 1 h the residual activity is 80%) [But 2012]; 50 °C (after 5 min the residual activity is 20%) [But 2012]; 60 °C (after 30 min the enzymatic activity is completely lost) [But 2012]
Storage in Methylotuvimicrobium alcaliphilum: 4°C, 0.2 mM imidazole buffer (pH 8.0), two months [But 2012]
Cloning in Methylotuvimicrobium alcaliphilum: expressed in Escherichia coli as a His-tagged fusion protein [But 2012]
Purification in Methylotuvimicrobium alcaliphilum: using metal chelate affinity chromatography [But 2012]
Names used in Methylotuvimicrobium alcaliphilum: FRK [But 2012]; MEALZv4_0616 [But 2012]

References:
[Yamashita 1988] Yamashita, Y.; Ashihara, H. Characterization of hexokinase and fructokinase from suspension-cultured Catharanthus roseus cells (1988), Z. Naturforsch. C, 43, 827-834.
[Doelle 1982] Doelle, H.W. Kinetic characteristics and regulatory mechanisms of glucokinase and fructokinase from Zymomonas mobilis (1982), Eur. J. Appl. Microbiol. Biotechnol., 14, 241-246.
[Thompson 1991] Thompson, J.; Sackett, D.L.; Donkersloot, J.A. Purification and properties of fructokinase I from Lactococcus lactis. Localization of scrK on the sucrose-nisin transposon Tn5306 (1991), J. Biol. Chem., 266, 22626-22633.
[Doehlert 1989] Doehlert, D.C. Separation and characterization of four hexose kinases from developing maize kernels (1989), Plant Physiol., 89, 1042-1048.
[Copeland 1985] Copeland, L.; Morell, M. Hexose kinases from the plant cytosolic fraction of soybean nodules (1985), Plant Physiol., 79, 114-117.
[Doehlert 1990] Doehlert, D.C. Fructokinases from developing maize kernels differ in their specificity for nucleoside triphosphates (1990), Plant Physiol., 93, 353-355.
[Zembrzuski 1992] Zembrzuski, B.; Chilco, P.; Liu, X.L.; Liu, J.; Conway, T.; Scopes, R. Cloning, sequencing, and expression of the Zymomonas mobilis fructokinase gene and structural comparison of the enzyme with other hexose kinases (1992), J. Bacteriol., 174, 3455-3460.
[Sabater 1975] Sabater, B.; Delafuente, G. Kinetic properties and related changes of molecular weight in a fructokinase from Streptomyces violaceoruber (1975), Biochim. Biophys. Acta, 377, 258-270.
[Martin 1981] Martin, M.; Sabater, B. Cell-free synthesis of catalytically active fructokinase directed by RNA from Streptomyces violaceoruber grown with fructose (1981), J. Gen. Microbiol., 126, 203-210.
[Sabater 1972] Sabater, B.; Sebastian, J.; Asensio, C. Identification and properties of an inducible and highly specific fructokinase from Streptomyces violaceoruber (1972), Biochim. Biophys. Acta, 284, 414-420.
[Baysdorfer 1989] Baysdorfer, C.; Kremer, D.F.; Sicher, R.C. Partial purification and characterization of fructokinase activity from barley leaves (1989), J. Plant Physiol., 134, 156-161.
[King 1996] King, K.; Phan, P.; Rellos, P.; Scopes, R.K. Overexpression, purification, and generation of a thermostable variant of Zymomonas mobilis fructokinase (1996), Protein Expr. Purif., 7, 373-376.
[Murao 1995] Murao, S.; Nakatani, A.; Kaneda, N. Isolation and characterization of fructokinase from Pseudomonas sp. KN-21 (1995), Biosci. Biotechnol. Biochem., 59, 1798-1800.
[Pego 2000] Pego, J.V.; Smeekens, S.C. Plant fructokinases: a sweet family get-together (2000), Trends Plant Sci., 5, 531-536.
[Qu 2004] Qu, Q.; Lee, S.J.; Boos, W. Molecular and biochemical characterization of a fructose-6-phosphate-forming and ATP-dependent fructokinase of the hyperthermophilic archaeon Thermococcus litoralis (2004), Extremophiles, 8, 301-308.
[Caescu 2004] Caescu, C.I.; Vidal, O.; Krzewinski, F.; Artenie, V.; Bouquelet, S. Bifidobacterium longum requires a fructokinase (Frk; ATP:D-fructose 6-phosphotransferase, EC 2.7.1.4) for fructose catabolism (2004), J. Bacteriol., 186, 6515-6525.
[Jiang 2003] Jiang, H.; Dian, W.; Liu, F.; Wu, P. Isolation and characterization of two fructokinase cDNA clones from rice (2003), Phytochemistry, 62, 47-52.
[Hoepfner 2003] Hoepfner, S.W.; Botha, F.C. Expression of fructokinase isoforms in the sugarcane culm (2003), Plant Physiol. Biochem., 41, 741-747.
[Zhang 2003] Zhang, S.; Nichols, S.E.; Dong, J.G. Cloning and characterization of two fructokinases from maize (2003), Plant Sci., 165, 1051-1058.
[Hoepfner 2004] Hoepfner, S.W.; Botha, F.C. Purification and characterisation of fructokinase from the culm of sugarcane. (2004), Plant Sci., 167, 645-654.
[Guglielminetti 2006] Guglielminetti, L.; Morita, A.; Yamaguchi, J.; Loreti, E.; Perata, P.; Alpi, A. Differential expression of two fructokinases in Oryza sativa seedlings grown under aerobic and anaerobic conditions (2006), J. Plant Res., 119, 351-356.
[But 2012] But, S.Y.; Rozova, O.N.; Khmelenina, V.N.; Reshetnikov, A.S.; Trotsenko, Y.A. Properties of recombinant ATP-dependent fructokinase from the halotolerant methanotroph Methylomicrobium alcaliphilum 20Z (2012), Biochemistry, 77, 372-377.
[Matt 2015] Matt, J.; Duchene, M. Molecular and biochemical characterization of Entamoeba histolytica fructokinase (2015), Parasitol. Res., 114, 1939-1947.
[Guglielminetti 2014] Guglielminetti, L.; Volterrani, M. Effect of ethanol on the expression of two fructokinases in rice seedlings (2014), Plant Prod. Sci., 17, 305-310.